Enzyme: initiation-specific alpha-1,6-mannosyltransferase
EC 2.4.1.232
Class: Transferases > Glycosyltransferases > Hexosyltransferases
Systematic name: GDP-mannose:oligosaccharide 6-alpha-D-mannosyltransferase
Also called: alpha-1,6-mannosyltransferase; GDP-mannose:oligosaccharide 1,6-alpha-D-mannosyltransferase; GDP-mannose:glycolipid 1,6-alpha-D-mannosyltransferase; glycolipid 6-alpha-mannosyltransferase; GDP-mannose:oligosaccharide 1,6-alpha-D-mannosyltransferase

## Reaction
- Transfers an alpha-D-mannosyl residue from GDP-mannose into lipid-linked oligosaccharide, forming an alpha-(1->6)-D-mannosyl-D-mannose linkage

## Reactions in KEGG
- GDP-D-mannose + G00011 <=> GDP + G10694 (R06986)
- GDP-D-mannose + G10694 <=> GDP + G01813 (R08599)

## Pathways
- Various types of N-glycan biosynthesis (map00513)
- Metabolic pathways (map01100)

## Comment
- Requires Mn2+. In Saccharomyces cerevisiae, this enzyme catalyses an essential step in the outer chain elongation of N-linked oligosaccharides. Man8GlcNAc and Man9GlcNAc are equally good substrates.

## Orthologs
- mannan polymerase complexes MNN9 subunit (MNN9, K05529): budding yeast MNN9
- alpha 1,6-mannosyltransferase (OCH1, K05528): budding yeast OCH1

## History
- EC 2.4.1.232 created 2004

## References
- Romero PA and Herscovics A. Glycoprotein biosynthesis in Saccharomyces cerevisiae. Characterization of alpha-1,6-mannosyltransferase which initiates outer chain formation. J Biol Chem 264:1946-50 (1989) PMID:2644248
- Reason AJ et al. Specificity of the mannosyltransferase which initiates outer chain formation in Saccharomyces cerevisiae. Glycobiology 1:387-91 (1991) PMID:1820199
- Nakanishi-Shindo Y et al. Structure of the N-linked oligosaccharides that show the complete loss of alpha-1,6-polymannose outer chain from och1, och1 mnn1, and och1 mnn1 alg3 mutants of Saccharomyces cerevisiae. J Biol Chem 268:26338-45 (1993) PMID:8253757
- Yamamoto K et al. Salt stress induces the expression of Schizosaccharomyces pombe och1+, which encodes an initiation-specific alpha-1,6-mannosyltransferase for N-linked outer chain synthesis of cell wall mannoproteins. Biosci Biotechnol Biochem 67:927-9 (2003) PMID:12784644
- Cui Z et al. Cdc4 is involved in the transcriptional control of OCH1, a gene encoding alpha-1,6-mannosyltransferase in Saccharomyces cerevisiae. Yeast 19:69-77 (2002) PMID:11754484
- Tsukahara K et al. Schizosaccharomyces pombe och1+ gene encoding alpha-1,6-mannosyltransferase and use of och1+ gene knockout fission yeast for production of glycoproteins with reduced glycosylation. Jpn Kokai Tokkyo Koho Koho:11 (2001)
- Nakayama K et al. Substrate specificity of alpha-1,6-mannosyltransferase that initiates N-linked mannose outer chain elongation in Saccharomyces cerevisiae. FEBS Lett 412:547-50 (1997) PMID:9276464
- Suzuki A et al. Characterization of alpha-1,6-mannosyltransferase responsible for the synthesis of branched side chains in Candida albicans mannan. Eur J Biochem 240:37-44 (1996) PMID:8797833
- Yip CL et al. Cloning and analysis of the Saccharomyces cerevisiae MNN9 and MNN1 genes required for complex glycosylation of secreted proteins. Proc Natl Acad Sci U S A 91:2723-7 (1994) PMID:8146181
